FMN regulon
Gardnerella vaginalis 409-05, RegPrecise 3

Biological process: Riboflavin biosynthesis
Effector: Flavin mononucleotide
Regulator family: RF00050
Regulog: FMN - Bifidobacteriaceae
Regulator type: RNA regulatory element
Size: 2 genes in 1 operons
Method: comparative genomics reconstruction; positions are relative to the first gene's start codon

Regulated operons:
Operon ribU-ecfAAT
  Element: GTTAGTTTCAGGGAA... at -152 (score 97.3)
  ribU (HMPREF0424_0823): Substrate-specific component RibU of riboflavin ECF transporter
  ecfAAT (HMPREF0424_0824): Duplicated ATPase component of energizing module of riboflavin ECF transporter / Transmembrane component of energizing module of riboflavin ECF transporter / Transmembrane component of energizing module of riboflavin ECF transporter
